L-740093
Type: synthetic organic

Targets:
- CCK1 receptor [Cckar] (antagonist; pKi 5.8; rat; PMID 7969084)
- CCK2 receptor [CCKBR] (antagonist, selective; pIC50 9.2; human; PMID 11738246)